hypothetical protein (PA2283)

Organism: Pseudomonas aeruginosa PAO1
Location: Cytoplasmic Membrane
General function: proteolysis
Specific function: metalloendopeptidase activity, metallopeptidase activity, protein binding involved in protein folding, heat shock protein binding